# Ampicillin
Organism: Homo sapiens

Receptors in cell-cell communication lists:
TEK (Angiopoietin-1 receptor): listed by MetaLinksDB; metabolite binding; score 815